Mechanism of SC-43 against MRSA
SHP-1 agonist SC-43 limits methicillin-resistant Staphylococcus aureus infection through inhibition of heme biosynthesis. Yini Huang, et al. EMBO Mol Med. 2026 May;18(5). PMC13179323, F7

CpfC is a key enzyme in the process by which S. aureus synthesizes heme using the coproporphyrin-dependent (CPD) pathway, and it is responsible for catalyzing the insertion of iron ions into coproporphyrin III (CPIII). SC-43 can inhibit the activity of CpfC and affect the heme synthesis of S. aureus. Since heme is a cofactor of various complexes in the bacterial electron transport chain, SC-43 may potentially inhibit ATP synthesis by affecting the electron transport chain. The Y12, H181, and E263 of CpfC are the key sites that determine its interaction with SC-43

Text mining of the figure suggests these Homo sapiens genes: BRCA2, FANCD2, PSEN1, WDTC1, ATP8A2
